Myricetin (cpd06996) in ModelSEED biochemistry

formula C15H9O8, charge -1, mass 317.0; SMILES O=c1c(O)c(-c2cc(O)c(O)c(O)c2)oc2cc([O-])cc(O)c12; InChIKey IKMDFBPHZNJCSN-UHFFFAOYSA-M

Synonyms: 3,5,7,3',4',5'-Hexahydroxyflavone; 5,7-dihydroxy-4-oxo-2-(3,4,5-trihydroxyphenyl)-4H-chromen-3-olate; cannabiscetin; myricetol; myricitin

KEGG C10107; MetaCyc MYRICETIN; ChEBI 58395

Formed in:
- O2 + 2-Oxoglutarate + Ampelopsin => H2O + CO2 + Succinate + H+ + Myricetin (rxn04394, EC 1.14.11.23, 1.14.20.6)
- 2 NADPH + 2 O2 + 2 H+ + Luteolin => 2 NADP + Myricetin (rxn04412, EC 1.14.13.88)
- 2 NADPH + 2 O2 + 2 H+ + Luteolin => 2 H2O + 2 NADP + Myricetin (rxn07115, EC 1.14.13.88)
- NADPH + O2 + Quercetin => H2O + NADP + Myricetin (rxn40107)
- 2 O2 + Kaempferol + 2 reduced [NADPH--hemoprotein reductase] <=> 2 H2O + 2 H+ + Myricetin + 2 oxidized [NADPH--hemoprotein reductase] (rxn54992)
- O2 + Quercetin + reduced [NADPH--hemoprotein reductase] <=> H2O + H+ + Myricetin + oxidized [NADPH--hemoprotein reductase] (rxn54994)
Consumed in:
- S-Adenosyl-L-methionine + Myricetin <=> S-Adenosyl-homocysteine + Laricitrin (rxn04630, EC 2.1.1.149, 2.1.1.267)
- 2 S-Adenosyl-L-methionine + Myricetin <=> 2 S-Adenosyl-homocysteine + H+ + Syringetin (rxn17415, EC 2.1.1.149)
- S-Adenosyl-L-methionine + Myricetin <=> S-Adenosyl-homocysteine + H+ + 3-O-methylmyricetin (rxn41426)
- UDP-glucose + Myricetin => UDP + H+ + myricetin 3-O-beta-D-glucoside (rxn43464)
- S-Adenosyl-L-methionine + Myricetin <=> S-Adenosyl-homocysteine + H+ + 7-O-methylmyricetin (rxn47600)
- UDP-L-rhamnose + Myricetin => UDP + H+ + Myricitrin (rxn54995)